Pyrroline-5-carboxylate reductase 3 (gene PYCRL, UniProt Q53H96, HMDBP02972, locus 8q24.3); also called P5C reductase 3, P5CR 3, Pyrroline-5-carboxylate reductase-like protein

Organism: Homo sapiens
EC: 1.5.1.2
General function: Involved in oxidoreductase activity
Domains: F420_oxidored (PF03807)

Reactions
reaction R01248 (experimental data)
reaction R01251 (experimental data)
reaction R03291 (experimental data)
reaction R03293 (experimental data)

Pathways
Arginine and proline metabolism (map00330); L-proline biosynthesis

Associated metabolites
NAD; L-Proline (PMID 17139284, 17016423, 10592235); 1-Pyrroline-5-carboxylic acid; NADH; Hydrogen Ion; NADP; NADPH; 4-Hydroxyproline; Pyrroline hydroxycarboxylic acid

Gene Ontology
Biological process: L-proline biosynthetic process
Function: catalytic activity; pyrroline-5-carboxylate reductase activity; oxidoreductase activity, acting on the ch-nh group of donors, nad or nadp as acceptor; oxidoreductase activity; oxidoreductase activity, acting on the ch-nh group of donors; binding
Molecular function: pyrroline-5-carboxylate reductase activity; nucleotide binding
Process: proline metabolic process; glutamine family amino acid metabolic process; metabolic process; cellular amino acid metabolic process; cellular amino acid and derivative metabolic process; oxidation reduction; cellular metabolic process; proline biosynthetic process

References
PMID 14702039, PMID 15489334, PMID 19413330, PMID 17974005